Phosphorus Metabolism

ModelSEED model template for core metabolism, version 6. Each reaction is followed by the functional roles that bring it into a model.

H2O [cytosol] + ATP [cytosol] + Phosphate [extracellular] => ADP [cytosol] + 2 Phosphate [cytosol] + H+ [cytosol] (rxn05145; conditional)
  requires: (Phosphate ABC transporter, periplasmic phosphate-binding protein PstS (TC 3.A.1.7.1) AND Phosphate transport system permease protein PstC (TC 3.A.1.7.1) AND Phosphate transport system permease protein PstA (TC 3.A.1.7.1) AND Phosphate transport ATP-binding protein PstB (TC 3.A.1.7.1) AND Phosphate ABC transporter, periplasmic phosphate-binding protein pstS AND Phosphate ABC transporter, permease protein PstA (TC 3.A.1.7.1) AND Phosphate ABC transporter, ATP-binding protein PstB (TC 3.A.1.7.1) AND Phosphate ABC transporter, substrate-binding protein PstS (TC 3.A.1.7.1) AND Phosphate ABC transporter, permease protein PstC (TC 3.A.1.7.1)) OR ABC transporter, ATP-binding protein OR Putative periplasmic phosphate-binding protein PstS, Mycoplasma type
Phosphate [cytosol] + H+ [cytosol] => Phosphate [extracellular] + H+ [extracellular] (rxn05312; conditional)
  requires: Probable low-affinity inorganic phosphate transporter OR Low-affinity inorganic phosphate transporter